An enzyme class
Reactions measured:
- H2O + Acylglycerol <-> Glycerol + Fatty acid
- H2O + 2-Acylglycerol <-> Glycerol + Fatty acid
- H2O + 2-Arachidonoylglycerol <-> Glycerol + Arachidonate
- H2O + sn-1-Monooleoylglycerol <-> Glycerol + Oleate
- H2O + 1-18:2-Lysophosphatidylglycerol <-> Linoleate + Glycerophosphoglycerol

EC 3.1.1.23, acylglycerol lipase (SABIO-RK enzyme)
Other names: glycerol-ester acylhydrolase; monoacylglycerol lipase; monoacylglycerolipase; monoglyceride lipase; monoglyceride hydrolase; fatty acyl monoester lipase; monoacylglycerol hydrolase; monoglyceridyllipase; monoglyceridase
Class: Hydrolases > Acting on ester bonds > Carboxylic ester hydrolases